2-Methoxyestrone 3-glucuronide (cpd08014) in ModelSEED biochemistry

formula C25H31O9, charge -1, mass 475.0; SMILES COc1cc2c(cc1O[C@@H]1O[C@H](C(=O)[O-])[C@@H](O)[C@H](O)[C@H]1O)CC[C@@H]1[C@@H]2CC[C@]2(C)C(=O)CC[C@@H]12; InChIKey NZTHZDNDYACBSX-FJNWEKAQSA-M

Synonyms: 2-MeOE1 3G(1-); 2-methoxy-17-oxoestra-1,3,5(10)-trien-3-yl beta-D-glucopyranosiduronate; 2-methoxyestrone 3-O-(beta-D-glucuronate); 2-methoxyestrone 3-O-glucuronide(1-); 2-methoxyestrone 3-beta-D-glucuronide(1-); 2-methoxyestrone 3-beta-glucuronide(1-); 2-methoxyestrone 3-glucuronide(1-)

KEGG C11132; ChEBI 136971

Formed in:
- UDPglucuronate + 2-Methoxyestrone => UDP + H+ + 2-Methoxyestrone 3-glucuronide (rxn03025, EC 2.4.1.17)
- UDPglucuronate + 2-methoxyestrone <=> UDP + H+ + 2-Methoxyestrone 3-glucuronide (rxn53413)